IST1: pathway-derived functional interactions
Reactome functional interaction network. Organism: Homo sapiens.

- IST1 is functionally linked, without direction, to [same complex, shared input] CC2D1B, CHMP2A, CHMP2B, CHMP3, CHMP4A, CHMP4B, CHMP4C, CHMP6, CHMP7, LEMD2, SPAST, VPS4A.